ZDHHC15, zinc finger, DHHC-type containing 15 (Macaca mulatta)

Lipid-related gene in the LIPID MAPS Proteome Database (LMP015024). Gene ID 704366. UniProt F7GXS3.

Alternate names: palmitoyltransferase ZDHHC15;
Map Location: chromosome:X
EC Number: 2.3.1.225
Catalytic Activity: Palmitoyl-CoA + [protein]-L-cysteine = [protein]-S-palmitoyl-L-cysteine + CoA.
Similarity: Belongs to the DHHC palmitoyltransferase family.
Similarity: Contains 1 DHHC-type zinc finger.
Similarity: Contains DHHC-type zinc finger.
GO function: protein-cysteine S-palmitoyltransferase activity (IEA); zinc ion binding (IEA)
GO process: establishment of protein localization (IEA); protein palmitoylation (IEA); synaptic vesicle maturation (IEA)
GO component: extracellular vesicular exosome (IEA); Golgi apparatus (IEA); integral component of membrane (IEA)
Domains: Zinc finger, DHHC-type, palmitoyltransferase